In alveolar general capillary endothelial (gCap) cells, IGFBP7 prevents FBXW2-dependent ubiquitination and degradation of NFKB1/2
IGFBP7: When Endothelial gCap-ing Goes Wrong in Acute Lung Injury. Ranu Surolia, et al. Am J Respir Cell Mol Biol. 2024 Apr 16;71(1). PMC11225869, F1

In alveolar general capillary endothelial (gCap) cells, IGFBP7 prevents FBXW2-dependent ubiquitination and degradation of NF-κB1/2. The NF-κB signaling pathway activation by endotoxin (LPS) promotes cytokine and chemokine production and release from gCap cells that attract and stimulate neutrophil (Clec4nhi) proinflammatory activation and extravasation. Collectively, these events lead to microvasculature barrier dysfunction and edema. Graphical abstract was prepared using Biorender software. ALI = acute lung injury; IGFBP7 = insulin-like growth factor binding protein 7

Automatic matches of the figure's words to Homo sapiens gene names (unchecked): IGFBP7, FBXW2, NFKB1
